Organism: Homo sapiens

Regulation collected from pathway and interaction resources:
AR (Androgen receptor) regulates transcription of [this gene product] [HTRIdb; PMID 20610535]
FOXP3 (Forkhead box protein P3) regulates transcription of [this gene product] [HTRIdb; PMID 20554955]
hsa-miR-103a-3p targets the mRNA of [this gene product] [miRTarBase; PMID 35317262]
Binding partners, no direction known: EXOSC8 [HuRI, IntAct; PMID 25416956, 32296183]

Intercellular roles and location: intracellular

Target: OTUD4
Identifier: Q01804
Protein name: OTU domain-containing protein 4